Pathway figure: Pulmonary hypertension associated with neurofibromatosis type 1
Paper: Pulmonary hypertension associated with neurofibromatosis type 1. Etienne-Marie Jutant, et al. Eur Respir Rev. 2018 Sep 30;27(149):180053. PMC9488681, F1
Candidate Homo sapiens genes, from OCR of the figure and alias matching: NF1, TSC1, TSC2, RHEB, MTOR
Candidate Mus musculus genes, from OCR of the figure and alias matching: Nf1, ras, Tsc1, Tsc2, Rheb, Mtor

Caption: Schematic representation of the downstream signalling pathways of neurofibromin. Neurofibromin inhibits the activity of Ras by its guanosine triphosphatase activity. Loss of activity of neurofibromin in neurofibromatosis type 1 (NF1) leads to the activation of different pathways mediated by RAS, namely the mitogen-activated protein kinase cascade leading to activation of ERK and mammalian target of rapamycin (mTOR) pathway. These pathways activate nuclear transcription factors and are responsible for endothelial cell differentiation, proliferation, increased survival and migration. PI3K: phosphatidylinositol 3-kinase; Rheb: Ras homolog enriched in brain; TSC: tuberous sclerosis protein.
